Pitx2: innate immunity interactions
Curated in InnateDB. Organism: Mus musculus.

Pitx2 interacts with Fshb (physical association; Fshb dna). affinity chromatography technology, gonadotrophic cell, PMID 18339718
SMAD3 interacts with Pitx2 (physical association). anti tag coimmunoprecipitation, epithelial cell, ovary cell line, PMID 18339718